Gut Microbiota tryptophan metabolism: Activation of PXR by 3-indol-propanoate (Human-Clostridium sporogenes)
Organism: Homo sapiens, Clostridium sporogenes, Clostridium sporogenes ATCC 15579
Type: Gene Ontology causal activity model

Activities in causal order:
1. oxidoreductase activity, acting on the CH-CH group of donors, enabled by acdA [direct assay: PMID 29168502]
   (E)-3-(indol-3-yl)acrylate(1-) => 3-(1H-indol-3-yl)propanoate [PMID 29168502]
   part of: L-tryptophan catabolic process [PMID 29168502]
2. nuclear receptor activity, enabled by NR1I2 [direct assay: PMID 12578355]
   occurs in: nucleus (part of intestinal mucosa) [GO_REF:0000024]
   part of: cellular response to molecule of bacterial origin (part of intestinal epithelial structure maintenance) [GO_REF:0000024]
   small-molecule activator (+): 3-(1H-indol-3-yl)propanoate
   is causally upstream of, negative effect (-) step 3 (TLR4 lipopolysaccharide immune receptor activity) [direct assay: PMID 25065623]
3. lipopolysaccharide immune receptor activity, enabled by TLR4 [direct assay: PMID 19252480]
   occurs in: plasma membrane [PMID 11274165]
   part of: inflammatory response [GO_REF:0000033]
Other statements:
- cytoplasm (part of Clostridium sporogenes) [direct assay: PMID 29168502]

Gene products: NR1I2, TLR4, acdA